One subsystem of Recon3D, a genome-scale metabolic model of Homo sapiens: 952 reactions and 90 genes (part 1 of 5).

- O Acetylcarnitine + CoA ⇌ Acetyl-CoA + L-Carnitine in the mitochondria. Carnitine O aceyltransferase  mitochondrial (EC 2.3.1.7), encoded by CRAT.
- Acetyl-CoA + Decanoyl-CoA (n-C10:0CoA) ⇌ 3-Oxododecanoyl-CoA + CoA in the mitochondria. Acetyl-CoA C-acyltransferase (C12:0) (EC 2.3.1.9), encoded by (ACAA2 and HADHB) or (HADHB and ACAA1).
- 3-Oxododecanoyl-CoA + H+ + NADH ⇌ (S)-3-Hydroxydodecanoyl-CoA + NAD+ in the mitochondria. 3-hydroxyacyl-CoA dehydrogenase (C12:0) (EC 1.1.1.35, 1.1.1.211), encoded by HADHA and EHHADH and HADH.
- (S)-3-Hydroxydodecanoyl-CoA [mitochondria] ⇌ (S)-3-Hydroxydodecanoyl-CoA [cytosol]. Transport of (S)-3-Hydroxydodecanoyl-CoA from mitochondria into the cytosol, encoded by DBI.
- (S)-3-Hydroxydodecanoyl-CoA + L-Carnitine ⇌ 3-hydroxydodecanoylcarnitine + CoA in the cytosol. Production of 3-OHdodecanoylcarnitinec, encoded by CPT1A or CPT1B or CPT1C.
- 3-hydroxydodecanoylcarnitine [cytosol] → 3-hydroxydodecanoylcarnitine [extracellular space]. Transport of 3-hydroxydodecanoyl carnitine into extra cellular space, no gene assigned.
- (S)-3-Hydroxydodecanoyl-CoA ⇌ Trans-Dodec-2-enoyl-CoA + H2O in the mitochondria. Enoyl-CoA hydratase (C12:0) (EC 4.2.1.17, 4.2.1.74), encoded by HADHA and EHHADH and ECHS1.
- Trans-Dodec-2-enoyl-CoA ⇌ 3-dodecenoyl CoA in the mitochondria. Dodecenoyl-Coenzyme A delta isomerase, encoded by ECI1 or ECI2.
- Trans-Dodec-2-enoyl-CoA + H+ + NADPH ⇌ Dodecanoyl-CoA (n-C12:0CoA) + NADP+ in the mitochondria. Trans-2-enoyl-CoA reductase (NADPH) (C12:0) (EC 1.3.1.38, 1.3.1.8), encoded by PECR or MECR.
- Dodecanoyl-CoA (n-C12:0CoA) + FAD → Trans-Dodec-2-enoyl-CoA + FADH2 in the mitochondria. Acyl-CoA dehydrogenase (12:0), encoded by ACADVL or ACADL or ACADM or ACAD9.
- Dodecanoyl-CoA (n-C12:0CoA) + Ubiquinone-10 → Trans-Dodec-2-enoyl-CoA + Ubiquinol-10 in the mitochondria. Acyl-CoA Oxidase, encoded by ACOX3 or ACOX1.
- CoA + Dodecanoyl-CoA (n-C12:0CoA) + FAD + H2O + NAD+ → Acetyl-CoA + Decanoyl-CoA (n-C10:0CoA) + FADH2 + H+ + NADH in the mitochondria. Beta oxidation of long chain fatty acid, encoded by ACADM and ECHS1 and HADH and ACAA2.
- 3-oxolinoleoyl-CoA; 3-oxo-(9Z,12Z)-9,12-Octadecadienoyl CoA + CoA ⇌ Cis,Cis-Palmito-7,10-Dienoyl Coenzyme A + Acetyl-CoA in the mitochondria. Acetyl Coenzyme A C-Acyltransferase, encoded by ACAA2 or HADHB or HADHA.
- Cis,Cis-Palmito-7,10-Dienoyl Coenzyme A + FAD ⇌ Trans,Cis,Cis-2,7,10-Hexadecatrienoyl Coenzyme A + FADH2 in the mitochondria. RE1517M, encoded by ACADL or ACOX1.
- Trans,Cis,Cis-2,7,10-Hexadecatrienoyl Coenzyme A + H2O ⇌ (3S)-3-hydroxy-cis,cis-palmito-7,10-dienoyl-CoA in the mitochondria. Enoyl Coenzyme A Hydratase, encoded by ECHS1 or HADHA or EHHADH or HADHB.
- (3S)-3-hydroxy-cis,cis-palmito-7,10-dienoyl-CoA + NAD+ ⇌ 3-oxo-cis,cis-7,10-hexadecadienoyl-CoA + H+ + NADH in the mitochondria. 3-Hydroxyacyl Coenzyme A Dehydrogenase, encoded by HSD17B4 or EHHADH or HADH or HSD17B10.
- 3-oxo-cis,cis-7,10-hexadecadienoyl-CoA + CoA ⇌ Cis,Cis-Myristo-5,8-Dienoyl Coenzyme A + Acetyl-CoA in the mitochondria. Acetyl Coenzyme A C-Acyltransferase, encoded by ACAA2 or HADHB or HADHA.
- Cis,Cis-Myristo-5,8-Dienoyl Coenzyme A + O2 → Trans-2-Cis,Cis-5,8-Tetradecatrienoyl Coenzyme A + Hydrogen peroxide in the mitochondria. Acyl Coenzyme A Oxidase, encoded by ACOX1.
- Trans-2-Cis,Cis-5,8-Tetradecatrienoyl Coenzyme A ⇌ (3E,5Z,8Z)-Tetradecatrienoyl Coenzyme A in the mitochondria. Dodecenoyl Coenzyme A Isomerase, encoded by ECI1 or ECI2 or EHHADH.
- (3E,5Z,8Z)-Tetradecatrienoyl Coenzyme A ⇌ Trans-2-Cis,Cis-4,8-Tetradecatrienoyl Coenzyme A in the mitochondria. RE3000M, encoded by ECH1.
- Trans-2-Cis,Cis-4,8-Tetradecatrienoyl Coenzyme A + H+ + NADPH ⇌ Trans-3-Cis-8-Tetradecadienoyl Coenzyme A + NADP+ in the mitochondria. 2,4-Dienoyl Coenzyme A Reductase (NADPH), encoded by DECR1.
- Trans-2-Cis-8-Tetradecadienoyl Coenzyme A ⇌ Trans-3-Cis-8-Tetradecadienoyl Coenzyme A in the mitochondria. Dodecenoyl Coenzyme A Isomerase, encoded by ECI1 or ECI2 or EHHADH.
- Cis,Cis-Myristo-5,8-Dienoyl Coenzyme A + FAD ⇌ Trans-2-Cis,Cis-5,8-Tetradecatrienoyl Coenzyme A + FADH2 in the mitochondria. RE1518M, encoded by ACADL or ACOX1.
- Trans-2-Cis,Cis-5,8-Tetradecatrienoyl Coenzyme A + H2O ⇌ 3(S)-hydroxy-5Z,8Z-tetradecadienoyl-CoA in the mitochondria. Enoyl Coenzyme A Hydratase, encoded by ECHS1 or HADHA or EHHADH or HADHB.
- 3(S)-hydroxy-5Z,8Z-tetradecadienoyl-CoA + NAD+ ⇌ 3-oxo-cis,cis-5,8-tetradecadienoyl-CoA + H+ + NADH in the mitochondria. 3-Hydroxyacyl Coenzyme A Dehydrogenase, encoded by HSD17B4 or EHHADH or HADH or HSD17B10.
- 3-oxo-cis,cis-5,8-tetradecadienoyl-CoA + CoA ⇌ Cis,Cis-3,6-Dodecadienoyl Coenzyme A + Acetyl-CoA in the mitochondria. Acetyl Coenzyme A C-Acyltransferase, encoded by ACAA2 or HADHB or HADHA.
- Cis,Cis-3,6-Dodecadienoyl Coenzyme A ⇌ Trans,Cis-Lauro-2,6-Dienoyl Coenzyme A in the mitochondria. Dodecenoyl Coenzyme A Isomerase, encoded by ECI1 or ECI2 or EHHADH.
- Trans,Cis-Lauro-2,6-Dienoyl Coenzyme A + H2O ⇌ (3S)-3-hydroxydodec-cis-6-enoyl-CoA in the mitochondria. Enoyl Coenzyme A Hydratase, encoded by ECHS1 or HADHA or EHHADH or HADHB.
- (3S)-3-hydroxydodec-cis-6-enoyl-CoA + NAD+ ⇌ 3-oxolaur-6-cis-enoyl-CoA + H+ + NADH in the mitochondria. 3-Hydroxyacyl Coenzyme A Dehydrogenase, encoded by HSD17B4 or EHHADH or HADH or HSD17B10.
- 3-oxolaur-6-cis-enoyl-CoA + CoA ⇌ Acetyl-CoA + 4-Decenoyl Coenzyme A in the mitochondria. Acetyl Coenzyme A C-Acyltransferase, encoded by ACAA2 or HADHB or HADHA.
- Acetyl-CoA + ATP + Bicarbonate → ADP + H+ + Malonyl CoA + Phosphate in the mitochondria. Acetyl Coa carboxylase  mitochondrial (EC 6.4.1.2), encoded by ACACB.
- H+ + Malonyl CoA → Acetyl-CoA + CO2 in the mitochondria. Malonyl-CoA Decarboxylase, mitochondrial (EC 4.1.1.9), encoded by MLYCD.
- 3-Oxo-4(R),8-Dimethyl-Nonanoyl Coenzyme A + CoA ⇌ 2(R),6-Dimethyl-Heptanoyl Coenzyme A + Acetyl-CoA in the mitochondria. Acetyl Coenzyme A C-Acyltransferase, encoded by ACAA2 or HADHB or HADHA.
- 2(S),6-Dimethyl-Heptanoyl Coenzyme A ⇌ 2(R),6-Dimethyl-Heptanoyl Coenzyme A in the mitochondria. Alpha-Methylacyl Coenzyme A Racemase, encoded by AMACR.
- 3-Oxo-4-Methyl-Pentanoyl Coenzyme A + CoA ⇌ Acetyl-CoA + Isobutyryl-CoA in the mitochondria. Acetyl Coenzyme A C-Acyltransferase, encoded by ACAA2 or HADHB or HADHA.
- 3-Oxo-Cis-8-Tetradecenoyl Coenzyme A + CoA ⇌ Cis-6-Dodecenoyl Coenzyme A + Acetyl-CoA in the mitochondria. Acetyl Coenzyme A C-Acyltransferase, encoded by ACAA2 or HADHB or HADHA.
- Cis-6-Dodecenoyl Coenzyme A + O2 → Trans,Cis-Lauro-2,6-Dienoyl Coenzyme A + Hydrogen peroxide in the mitochondria. Acyl Coenzyme A Oxidase, encoded by ACOX1.
- Acetyl-CoA + Octanoyl-CoA (n-C8:0CoA) ⇌ 3-Oxodecanoyl-CoA + CoA in the mitochondria. Acetyl-CoA C-acyltransferase (C10:0) (EC 2.3.1.9, 2.3.1.16), encoded by (ACAA2 and HADHB) or (HADHB and ACAA1).
- 3-Oxodecanoyl-CoA + H+ + NADH ⇌ (S)-3-Hydroxydecanoyl-CoA + NAD+ in the mitochondria. 3-hydroxyacyl-CoA dehydrogenase (C10:0) (EC 1.1.1.35, 1.1.1.211), encoded by HADHA and EHHADH and HADH.
- (S)-3-Hydroxydecanoyl-CoA [mitochondria] ⇌ (S)-3-Hydroxydecanoyl-CoA [cytosol]. Transport of (S)-3-Hydroxydecanoyl-CoA from mitochondria into the cytosol, encoded by DBI.
- (S)-3-Hydroxydecanoyl-CoA + L-Carnitine ⇌ 3-hydroxydecanoylcarnitine + CoA in the cytosol. Production of 3-OHdecanoylcarnitinec, encoded by CPT1A or CPT1B or CPT1C.
- 3-hydroxydecanoylcarnitine [cytosol] → 3-hydroxydecanoylcarnitine [extracellular space]. Transport of 3-hydroxydecanoyl carnitine into extra cellular space, no gene assigned.
- (S)-3-Hydroxydecanoyl-CoA ⇌ Trans-Dec-2-enoyl-CoA + H2O in the mitochondria. Enoyl-CoA hydratase (C10:0) (EC 4.2.1.17, 4.2.1.74), encoded by HADHA and EHHADH and ECHS1.
- Trans-Dec-2-enoyl-CoA ⇌ 3-Decenoyl Coenzyme A in the mitochondria. Dodecenoyl Coenzyme A Isomerase, encoded by ECI1 or ECI2 or EHHADH.
- CoA + Trans-Dec-2-enoyl-CoA + H2O + NAD+ → Acetyl-CoA + H+ + NADH + Octanoyl-CoA (n-C8:0CoA) in the mitochondria. Fatty Acid Beta Oxidation (C10:1->C8), Mitochondrial, encoded by ECHS1 and HADH and ACAA2.
- NADP+ + Octanoyl-CoA (n-C8:0CoA) ⇌ (2E)-Octenoyl Coenzyme A + H+ + NADPH in the mitochondria. Trans-Oct-2-Enoyl Coenzyme A Reductase, encoded by PECR or MECR.
- (2E)-Octenoyl Coenzyme A + H2O → 3S-Hydroxy-Octanoyl Coenzyme A in the mitochondria. (S)-Hydroxyoctanoyl Coenzyme A Hydro-Lyase, encoded by HADHA and EHHADH and ECHS1.
- 3S-Hydroxy-Octanoyl Coenzyme A + NAD+ → 3-Oxo-Octanoyl Coenzyme A + H+ + NADH in the mitochondria. (S)-Hydroxyoctanoyl Coenzyme A:NAD+ Oxidoreductase, encoded by HADHA and EHHADH and HADH.
- 3-Oxo-Octanoyl Coenzyme A + CoA → Acetyl-CoA + Hexanoyl-CoA (n-C6:0CoA) in the mitochondria. Hexanoyl Coenzyme A:Acetyl Coenzyme A C-Acyltransferase, encoded by (ACAA2 and HADHB) or (HADHB and ACAA1).
- Hexanoyl-CoA (n-C6:0CoA) + Ubiquinone-10 → Trans-Hex-2-enoyl-CoA + Ubiquinol-10 in the mitochondria. Acyl-CoA Oxidase, encoded by ACOX3 or ACOX1.
- H2O + Trans-Hex-2-enoyl-CoA → 3S-Hydroxy-Hexanoyl Coenzyme A in the mitochondria. (S)-Hydroxyhexanoyl Coenzyme A Hydro-Lyase, encoded by HADHA and EHHADH and ECHS1.
- 3S-Hydroxy-Hexanoyl Coenzyme A + NAD+ → 3-Oxo-Hexanoyl Coenzyme A + H+ + NADH in the mitochondria. (S)-Hydroxyhexanoyl Coenzyme A:NAD+ Oxidoreductase, encoded by HADHA and EHHADH and HADH.
- 3-Oxo-Hexanoyl Coenzyme A + CoA → Acetyl-CoA + Butanoyl-CoA in the mitochondria. Acetyl Coenzyme A:Acetyl Coenzyme A C-Acetyltransferase, encoded by (ACAA2 and HADHB) or (HADHB and ACAA1).
- Butyryl carnitine + CoA ⇌ Butanoyl-CoA + L-Carnitine in the mitochondria. Transport of butyryl carnitine in the mitochondrial matrix for final hydrolysis, encoded by CPT2.
- Butanoyl-CoA + CoA + FAD + H2O + NAD+ → 2 Acetyl-CoA + FADH2 + H+ + NADH in the mitochondria. Beta oxidation of med/long chain fatty acid, encoded by ACADS and ECHS1 and HADH and ACAA2.
- Butanoyl-CoA [mitochondria] + L-Carnitine [cytosol] ⇌ Butanoyl-CoA [cytosol] + L-Carnitine [mitochondria]. Facilitated diffusion, no gene assigned.
- Butanoyl-CoA + L-Carnitine ⇌ Butyryl carnitine + CoA in the cytosol. Production of butyrylcarnitine, encoded by CPT1A or CPT1B or CPT1C.
- Butyryl carnitine [cytosol] → Butyryl carnitine [extracellular space]. Transport of butyryl carnitine into the extra cellular space, no gene assigned.
- Butanoyl-CoA + CO2 → Ethylmalonyl Coenzyme A + H+ in the cytosol. Formation of Ethylmalonyl Coa, no gene assigned.
- Ethylmalonyl Coenzyme A + H2O → CoA + Ethylmalonic Acid + H+ in the cytosol. Formation of Ethylmalonic Acid, no gene assigned.
- Ethylmalonyl Coenzyme A → Methyl-Succinyl Coenzyme A in the cytosol. Formation of Methyl-Succinyl Coa, no gene assigned.
- H2O + Methyl-Succinyl Coenzyme A → CoA + H+ + Methyl-Succinate in the cytosol. Formation of Methyl-Succinate, no gene assigned.
- CoA + L-Palmitoylcarnitine ⇌ L-Carnitine + Palmitoyl-CoA (n-C16:0CoA) in the mitochondria. C160 transport into the mitochondria (EC 2.3.1.21), encoded by CPT2 or CPT1A.
- CoA + Hexadecenoyl carnitine ⇌ L-Carnitine + Hexadecenoyl-CoA (n-C16:1CoA) in the mitochondria. C161 transport into the mitochondria, encoded by CPT2.
- C20:4 carnitine + CoA ⇌ C20:4-CoA + L-Carnitine in the mitochondria. Arachidonic acid transport into the mitochondria, encoded by CPT2.
- C20:4-CoA + 9 CoA + 5 FAD + 9 H2O + 9 NAD+ → 10 Acetyl-CoA + 5 FADH2 + 9 H+ + 9 NADH in the mitochondria. Beta oxidation of long chain fatty acid, encoded by ACADS or ACADS or ACADM or ACADM.
- C20:4-CoA + O2 → 2-Trans-Cis,Cis,Cis,Cis-4,8,11,14-Eicosapentaenoyl Coenzyme A + Hydrogen peroxide in the mitochondria. Acyl Coenzyme A Oxidase, encoded by ACOX1.
- Cervonyl carnitine + CoA ⇌ Cervonyl coenzyme A + L-Carnitine in the mitochondria. C226 transport into the mitochondria, encoded by CPT2.
- Cervonyl coenzyme A + CoA + H2O + NAD+ → Acetyl-CoA + H+ + NADH + Timnodonyl coenzyme A in the mitochondria. Beta oxidation of long chain fatty acid, encoded by ACADS or ACADM.
- CoA + H2O + NAD+ + Timnodonyl coenzyme A → Acetyl-CoA + H+ + NADH + Stearidonyl coenzyme A in the mitochondria. Beta oxidation of fatty acid, encoded by ACADM or ACADS.
- 5 CoA + FAD + 5 H2O + 5 NAD+ + Stearidonyl coenzyme A → 5 Acetyl-CoA + FADH2 + 5 H+ + 5 NADH + Octanoyl-CoA (n-C8:0CoA) in the mitochondria. Beta oxidation of fatty acid, encoded by ACADM or ACADS.
- Octanoyl-CoA (n-C8:0CoA) + Ubiquinone-10 → (2E)-Octenoyl Coenzyme A + Ubiquinol-10 in the mitochondria. Acyl-CoA Oxidase, encoded by ACOX3 or ACOX1.
- CoA + FAD + H2O + NAD+ + Octanoyl-CoA (n-C8:0CoA) → Acetyl-CoA + FADH2 + H+ + Hexanoyl-CoA (n-C6:0CoA) + NADH in the mitochondria. Fatty Acid Beta Oxidation (C8->C6), Mitochondrial, encoded by ACADM and ECHS1 and HADH and ACAA2.
- CoA + FAD + H2O + Hexanoyl-CoA (n-C6:0CoA) + NAD+ → Acetyl-CoA + Butanoyl-CoA + FADH2 + H+ + NADH in the mitochondria. Fatty Acid Beta Oxidation (C6->C4), Mitochondrial, encoded by ACADM and ECHS1 and HADH and ACAA2.
- Hexanoyl-CoA (n-C6:0CoA) [mitochondria] → Hexanoyl-CoA (n-C6:0CoA) [cytosol]. Transport of Hexanoyl Coenzyme A (N-C6:0CoA) from Mitochondria into Cytosol, encoded by DBI.
- L-Carnitine + Hexanoyl-CoA (n-C6:0CoA) ⇌ Hexanoyl Carnitine + CoA in the cytosol. Production of Hexanoylcarnitine, encoded by CPT1A or CPT1B or CPT1C.
- Hexanoyl Carnitine [cytosol] → Hexanoyl Carnitine [extracellular space]. Transport of Hexanoyl Carnitine into the Extra Cellular Fluid, no gene assigned.
- H2O + Hexanoyl-CoA (n-C6:0CoA) ⇌ CoA + H+ + Hexanoate (n-C6:0) in the cytosol. Fatty-acid-CoA thioesterase (hexanoate), no gene assigned.
- H2O + Hexanoyl-CoA (n-C6:0CoA) → Caproic Acid + CoA + H+ in the cytosol. Formation of Hexanoic Acid, no gene assigned.
- Caproic Acid + H+ + NADPH + O2 → 5-Hydroxyhexanoic Acid + H2O + NADP+ in the cytosol. Formation of 5-Hydroxy-Hexanoate, no gene assigned.
- H2O + Hexanoyl-CoA (n-C6:0CoA) → CoA + H+ + Hexanoate (n-C6:0) in the mitochondria. Acyl-Coenzyme A Hydrolase, Mitochondrial, no gene assigned.
- FAD + Hexanoyl-CoA (n-C6:0CoA) → FADH2 + Trans-Hex-2-enoyl-CoA in the mitochondria. Acyl-CoA dehydrogenase (6:0), encoded by ACADSB.
- CoA + H2O + Trans-Hex-2-enoyl-CoA + NAD+ → Acetyl-CoA + Butanoyl-CoA + H+ + NADH in the mitochondria. Fatty Acid Beta Oxidation (C6:1->C4:0), Mitochondrial, encoded by ECHS1 and HADH and ACAA2.
- H+ + Trans-Hex-2-enoyl-CoA + NADPH ⇌ Hexanoyl-CoA (n-C6:0CoA) + NADP+ in the mitochondria. Trans-2-enoyl-CoA reductase (NADPH) (C6:0) (EC 1.3.1.8), encoded by PECR or MECR.
- 3 CoA + 3 FAD + 3 H2O + 3 NAD+ + Octanoyl-CoA (n-C8:0CoA) → 4 Acetyl-CoA + 3 FADH2 + 3 H+ + 3 NADH in the mitochondria. Beta oxidation of med/long chain fatty acid, encoded by ACADS or ACADM.
- FAD + Octanoyl-CoA (n-C8:0CoA) → (2E)-Octenoyl Coenzyme A + FADH2 in the mitochondria. Medium-Chain Acyl Coenzyme A Dehydrogenase, encoded by ACADM or ACAD9.
- Octanoyl carnitine + CoA ⇌ L-Carnitine + Octanoyl-CoA (n-C8:0CoA) in the mitochondria. Octanoyl-CoA:L-carnitine O-octanoyltransferase EC:2.3.1.137, encoded by CROT.
- CoA + Propionyl-carnitine ⇌ L-Carnitine + Propanoyl-CoA in the mitochondria. Carnitine O-aceyltransferase, mitochondrial, encoded by CRAT.
- CoA + Dihomo-gamma-linolenyl carnitine ⇌ L-Carnitine + Dihomo-gamma-linolenyl coenzyme A in the mitochondria. Carnitine transferase, encoded by CPT2.
- CoA + 2,6 dimethylheptanoyl carnitine ⇌ L-Carnitine + 2,6 dimethylheptanoyl-CoA in the mitochondria. 2,6 dimethylheptanoly CoA carnitine transferase, no gene assigned.
- CoA + 4,8 dimethylnonanoyl carnitine ⇌ L-Carnitine + 4,8 dimethylnonanoyl-CoA in the mitochondria. DMNONCRNCPT2, no gene assigned.
- CoA + Heptadecanoyl carnitine ⇌ L-Carnitine + Heptadecanoyl coa in the mitochondria. Heptadecanoate transport into the mitochondria, encoded by CPT2.
- CoA + Linoleyl carnitine ⇌ L-Carnitine + Linoleic coenzyme A in the mitochondria. Carnitine transferase, encoded by CPT2.
- CoA + Gamma-linolenyl carnitine ⇌ L-Carnitine + Gamma-linolenoyl-CoA in the mitochondria. Carnitine transferase, encoded by CPT2.
- CoA + Pendtadenoyl carnitine ⇌ L-Carnitine + Pentadecanoyl Coenzyme A in the mitochondria. Pentadecanoate transport into the mitochondria, encoded by CPT2.
- Rtotal3crn c + CoA ⇌ Rtotal3coa c + L-Carnitine in the mitochondria. R group transport into the mitochondria, encoded by CPT2.
- CoA + Tetracosatetraenoyl carnitine ⇌ L-Carnitine + Tetracosatetraenoyl coenzyme A in the mitochondria. Carnitine transferase, encoded by CPT2.
- CoA + Tetradecanoyl carnitine ⇌ L-Carnitine + Tetradecanoyl-CoA (n-C14:0CoA) in the mitochondria. Carnitine transferase, encoded by CPT2.
- L-Carnitine [mitochondria] + Propanoyl-CoA [cytosol] ⇌ L-Carnitine [cytosol] + Propanoyl-CoA [mitochondria]. Active transport, no gene assigned.
- L-Carnitine + Palmitoyl-CoA (n-C16:0CoA) ⇌ CoA + L-Palmitoylcarnitine in the cytosol. Carnitine O-palmitoyltransferase (EC 2.3.1.21), encoded by CPT1C or CPT1B or CPT1A or CPT1B or CPT1B.
- L-Palmitoylcarnitine [cytosol] ⇌ L-Palmitoylcarnitine [mitochondria]. C160 transport into the mitochondria, encoded by SLC25A20.
- L-Carnitine + Hexadecenoyl-CoA (n-C16:1CoA) ⇌ CoA + Hexadecenoyl carnitine in the cytosol. Carnitine O-palmitoyltransferase, encoded by CPT1B or CPT1B or CPT1B or CPT1C or CPT1A or CPT1B.
- Hexadecenoyl carnitine [cytosol] ⇌ Hexadecenoyl carnitine [mitochondria]. C161 transport into the mitochondria, encoded by SLC25A20.
- L-Carnitine + Trans-Hexadec-2-enoyl-CoA ⇌ CoA + Trans-Hexadec-2-enoyl carnitine in the cytosol. Carnitine O-palmitoyltransferase, encoded by CPT1C or CPT1B or CPT1B or CPT1B or CPT1A or CPT1B.
- Trans-Hexadec-2-enoyl carnitine [cytosol] ⇌ Trans-Hexadec-2-enoyl carnitine [mitochondria]. C161 transport into the mitochondria, encoded by SLC25A20.
- CoA + Trans-Hexadec-2-enoyl carnitine ⇌ L-Carnitine + Trans-Hexadec-2-enoyl-CoA in the mitochondria. C161 transport into the mitochondria, encoded by CPT2.
- Adrenyl carnitine + CoA ⇌ Adrenyl coenzyme A + L-Carnitine in the mitochondria. Carnitine transferase, encoded by CPT2.
- Adrenyl coenzyme A + 10 CoA + 6 FAD + 10 H2O + 10 NAD+ → 11 Acetyl-CoA + 6 FADH2 + 10 H+ + 10 NADH in the mitochondria. Enoyl Coenzyme A Hydratase, encoded by ACAA1 or HSD17B10 or ACADVL or HADHA or ACADL or ACADM or ECHS1 or HADHB or HADH or ACAA2 or ACAD9.
- Adrenyl coenzyme A + CoA + FAD + H2O + NAD+ → Acetyl-CoA + C20:4-CoA + FADH2 + H+ + NADH in the mitochondria. Beta oxidation of long chain fatty acid, encoded by ACADM or ACADS.
- Arachidyl carnitine + CoA ⇌ Arachidyl coenzyme A + L-Carnitine in the mitochondria. Carnitine transferase, encoded by CPT2.
- Arachidyl coenzyme A + FAD → Trans-eicos-2-enoyl-CoA + FADH2 in the mitochondria. Medium-Chain Acyl Coenzyme A Dehydrogenase, encoded by ACADVL or ACADL or ACADM or ACAD9.
- Trans-eicos-2-enoyl-CoA + H2O → 3-hydroxyeicosanoyl-CoA (4-) in the mitochondria. Enoyl Coenzyme A Hydratase, encoded by HADHA or ECHS1.
- 3-hydroxyeicosanoyl-CoA (4-) + NAD+ → 3-oxoicosanoyl-CoA(4-) + H+ + NADH in the mitochondria. 3-Hydroxyacyl Coenzyme A Dehydrogenase, encoded by HSD17B10 or HADHA or HADH.
- 3-oxoicosanoyl-CoA(4-) + CoA → Acetyl-CoA + Stearoyl-CoA (n-C18:0CoA) in the mitochondria. Acetyl Coenzyme A C-Acyltransferase, encoded by HADHA or HADHB or ACAA2.
- FAD + H2O + Stearoyl-CoA (n-C18:0CoA) → (S)-3-Hydroxyoctadecanoyl-CoA + FADH2 in the mitochondria. Fatty Acid Beta Oxidation (C18->C18Oh), Mitochondrial, encoded by ACADVL and HADHA.
- (S)-3-Hydroxyoctadecanoyl-CoA [mitochondria] ⇌ (S)-3-Hydroxyoctadecanoyl-CoA [cytosol]. Transport of (S)-3-Hydroxyoctadecanoyl Coenzyme A from Mitochondria into the Cytosol, encoded by DBI.
- (S)-3-Hydroxyoctadecanoyl-CoA + L-Carnitine ⇌ 3-Hydroxyoctadecanoyl Carnitine + CoA in the cytosol. Production of 3-Hydroxyoctadecanoylcarnitine, encoded by CPT1A or CPT1B or CPT1C.
- 3-Hydroxyoctadecanoyl Carnitine [cytosol] → 3-Hydroxyoctadecanoyl Carnitine [extracellular space]. Transport of 3-Hydroxyoctadecanoyl Carnitine into Extra Cellular Space, no gene assigned.
- FAD + Stearoyl-CoA (n-C18:0CoA) → FADH2 + Trans-Octadec-2-enoyl-CoA in the mitochondria. Medium-Chain Acyl Coenzyme A Dehydrogenase, encoded by ACADVL or ACADL or ACADM or ACAD9.
- 5 CoA + 4 FAD + 5 H2O + 5 NAD+ + Trans-Octadec-2-enoyl-CoA → 5 Acetyl-CoA + 4 FADH2 + 5 H+ + 5 NADH + Octanoyl-CoA (n-C8:0CoA) in the mitochondria. Beta oxidation  fatty acid, encoded by ACADS or ACADM.
- H2O + Trans-Octadec-2-enoyl-CoA → 3-hydroxyoctadecanoyl-CoA(4-) in the mitochondria. Enoyl Coenzyme A Hydratase, encoded by HADHA or ECHS1.
- 3-hydroxyoctadecanoyl-CoA(4-) + NAD+ → 3-Oxooctadecanoyl-CoA + H+ + NADH in the mitochondria. 3-Hydroxyacyl Coenzyme A Dehydrogenase, encoded by HSD17B10 or HADHA or HADH.
- 3-Oxooctadecanoyl-CoA + CoA → Acetyl-CoA + Palmitoyl-CoA (n-C16:0CoA) in the mitochondria. Beta-ketoacyl CoA thiolase (18:0), encoded by HADHA or HADHB or ACAA2.
- 4 CoA + 4 FAD + 4 H2O + 4 NAD+ + Palmitoyl-CoA (n-C16:0CoA) → 4 Acetyl-CoA + 4 FADH2 + 4 H+ + 4 NADH + Octanoyl-CoA (n-C8:0CoA) in the mitochondria. Beta oxidation of long chain fatty acid, encoded by ACADS or ACADM.
- H+ + Trans-Hexadec-2-enoyl-CoA + NADPH ⇌ NADP+ + Palmitoyl-CoA (n-C16:0CoA) in the mitochondria. Trans-2-enoyl-CoA reductase (NADPH) (C16:0) (EC 1.3.1.38, 1.3.1.8), encoded by PECR or MECR.
- Palmitoyl-CoA (n-C16:0CoA) + Ubiquinone-10 → Trans-Hexadec-2-enoyl-CoA + Ubiquinol-10 in the mitochondria. Palmitoyl Coenzyme A:Oxygen 2-Oxidoreductase, encoded by ACADVL or ACOX3 or ACADL or ACADM or ACOX1.
- 4 CoA + 3 FAD + 4 H2O + Trans-Hexadec-2-enoyl-CoA + 4 NAD+ → 4 Acetyl-CoA + 3 FADH2 + 4 H+ + 4 NADH + Octanoyl-CoA (n-C8:0CoA) in the mitochondria. Beta oxidation  fatty acid, encoded by ACADM or ACADS.
- FAD + H2O + Palmitoyl-CoA (n-C16:0CoA) → 3-hydroxyhexadecanoylcoa + FADH2 in the mitochondria. Fatty Acid Beta Oxidation (C16->C16Oh), Mitochondrial, encoded by ACADVL and HADHA.
- 3-hydroxyhexadecanoylcoa [mitochondria] ⇌ 3-hydroxyhexadecanoylcoa [cytosol]. Transport of 3-hydroxyhexadecanoylcoa from mitochondria into the cytosol, encoded by DBI.
- 3-hydroxyhexadecanoylcoa + L-Carnitine ⇌ 3-hydroxyhexadecanoylcarnitine + CoA in the cytosol. Production of 3-hydroxyhexadecanoylcarnitinec, encoded by CPT1A or CPT1B or CPT1C.
- 3-hydroxyhexadecanoylcarnitine [cytosol] → 3-hydroxyhexadecanoylcarnitine [extracellular space]. Transport of 3-hydroxyhexadecanoyl carnitine into extra cellular space, no gene assigned.
- 7 CoA + 7 FAD + 7 H2O + 7 NAD+ + Palmitoyl-CoA (n-C16:0CoA) → 8 Acetyl-CoA + 7 FADH2 + 7 H+ + 7 NADH in the mitochondria. Beta oxidation of long chain fatty acid, encoded by ACADM or ACADS.
- FAD + Palmitoyl-CoA (n-C16:0CoA) → FADH2 + Trans-Hexadec-2-enoyl-CoA in the mitochondria. Acyl-CoA dehydrogenase (16:0), encoded by ACADVL or ACADL or ACADM or ACAD9.
- CoA + FAD + H2O + NAD+ + Palmitoyl-CoA (n-C16:0CoA) → Acetyl-CoA + FADH2 + H+ + NADH + Tetradecanoyl-CoA (n-C14:0CoA) in the mitochondria. Beta oxidation of long chain fatty acid, encoded by ACADVL and HADHA and HADHB.
- Ubiquinone-10 + Tetradecanoyl-CoA (n-C14:0CoA) → (2E)-Tetradecenoyl Coenzyme A + Ubiquinol-10 in the mitochondria. Acyl-CoA Oxidase, encoded by ACOX3 or ACOX1.
- NADP+ + Tetradecanoyl-CoA (n-C14:0CoA) ⇌ (2E)-Tetradecenoyl Coenzyme A + H+ + NADPH in the mitochondria. Trans-Tetradec-2-Enoyl Coenzyme A Reductase, encoded by PECR or MECR.
- (2E)-Tetradecenoyl Coenzyme A + H2O → (S)-3-Hydroxytetradecanoyl-CoA in the mitochondria. (S)-3-Hydroxytetradecanoyl Coenzyme A Hydro-Lyase, encoded by HADHA and EHHADH and ECHS1.
- (S)-3-Hydroxytetradecanoyl-CoA + NAD+ → 3-Oxotetradecanoyl-CoA + H+ + NADH in the mitochondria. 3-hydroxyacyl-CoA dehydrogenase (C14:0) (EC 1.1.1.35, 1.1.1.211), encoded by HADHA and EHHADH and HADH.
- 3-Oxotetradecanoyl-CoA + CoA → Acetyl-CoA + Dodecanoyl-CoA (n-C12:0CoA) in the mitochondria. Acetyl-CoA C-acyltransferase (C14:0) (EC 2.3.1.9, 2.3.1.16), encoded by (ACAA2 and HADHB) or (HADHB and ACAA1).
- Dodecanoyl-CoA (n-C12:0CoA) + FAD + H2O → (S)-3-Hydroxydodecanoyl-CoA + FADH2 in the mitochondria. Fatty Acid Beta Oxidation (C12->Ohc12), Mitochondrial, encoded by ACADM and ECHS1.
- (S)-3-Hydroxytetradecanoyl-CoA [mitochondria] ⇌ (S)-3-Hydroxytetradecanoyl-CoA [cytosol]. Transport of (S)-3-Hydroxytetradecanoyl-CoA from mitochondria into the cytosol, encoded by DBI.
- (S)-3-Hydroxytetradecanoyl-CoA + L-Carnitine ⇌ 3-hydroxy-tetradecanoyl carnitine + CoA in the cytosol. Production of 3-hydroxytetradecanoylcarnitine, encoded by CPT1A or CPT1B or CPT1C.
- 3-hydroxy-tetradecanoyl carnitine [cytosol] → 3-hydroxy-tetradecanoyl carnitine [extracellular space]. Transport of 3-hydroxy-tetradecanoyl carnitine into extra cellular space, no gene assigned.
- CoA + FAD + H2O + NAD+ + Tetradecanoyl-CoA (n-C14:0CoA) → Acetyl-CoA + Dodecanoyl-CoA (n-C12:0CoA) + FADH2 + H+ + NADH in the mitochondria. Beta oxidation of long chain fatty acid, encoded by ACADVL and HADHA and HADHB.
- FAD + H2O + Tetradecanoyl-CoA (n-C14:0CoA) → (S)-3-Hydroxytetradecanoyl-CoA + FADH2 in the mitochondria. Fatty Acid Beta Oxidation (C14->C14Oh), Mitochondrial, encoded by ACADVL and HADHA.
- FAD + Tetradecanoyl-CoA (n-C14:0CoA) → (2E)-Tetradecenoyl Coenzyme A + FADH2 in the mitochondria. Medium-Chain Acyl Coenzyme A Dehydrogenase, encoded by ACADVL or ACADL or ACADM or ACAD9.
- 6 CoA + 6 FAD + 6 H2O + 6 NAD+ + Tetradecanoyl-CoA (n-C14:0CoA) → 7 Acetyl-CoA + 6 FADH2 + 6 H+ + 6 NADH in the mitochondria. Beta oxidation of long chain fatty acid, encoded by ACADS or ACADM.
- CoA + Elaidic carnitine ⇌ L-Carnitine + Trans-Octadec-2-enoyl-CoA in the mitochondria. Carnitine transferase, encoded by CPT2.
- CoA + Stearoylcarnitine ⇌ L-Carnitine + Stearoyl-CoA (n-C18:0CoA) in the mitochondria. Carnitine O-stearoyl transferase, encoded by CPT2.
- CoA + Octadecenoyl carnitine ⇌ L-Carnitine + Octadecenoyl-CoA (n-C18:1CoA) in the mitochondria. Carnitine octadecenoyl transferase, encoded by CPT2.
- Clupanodonyl carnitine + CoA ⇌ Clupanodonyl CoA + L-Carnitine in the mitochondria. Carnitine transferase, encoded by CPT2.
- Clupanodonyl CoA + 10 CoA + 5 FAD + 10 H2O + 10 NAD+ → 11 Acetyl-CoA + 5 FADH2 + 10 H+ + 10 NADH in the mitochondria. Enoyl Coenzyme A Hydratase, encoded by ACAA1 or HSD17B10 or ACADVL or HADHA or ACADL or ACADM or ECHS1 or HADHB or HADH or ACAA2 or ACAD9.
- CoA + Docosa-4,7,10,13,16-pentaenoyl carnitine ⇌ L-Carnitine + Docosa-4,7,10,13,16-pentaenoyl coenzyme A in the mitochondria. Carnitine transferase, encoded by CPT2.
- CoA + Eicosatetranoyl carnitine ⇌ L-Carnitine + Eicosatetranoyl coenzyme A in the mitochondria. Carnitine transferase, encoded by CPT2.
- CoA + 11-octadecenoyl carnitine ⇌ L-Carnitine + 11-Octadecenoyl Coenzyme A in the mitochondria. Transport of 11-Octadecenoyl Carnitine into the Mitochondrial Matrix, encoded by CPT2.
- CoA + Octadecenoyl Carnitine (Hypothetical, Position Of Double Bond Unknown) ⇌ L-Carnitine + Octadecenoyl Coenzyme A in the mitochondria. Transport of Octadecenoyl Coenzyme A into Mitochondrial Matrix, encoded by CPT2.
- CoA + Linoelaidyl carnitine ⇌ L-Carnitine + Linoelaidyl coenzyme A in the mitochondria. Carnitine transferase, encoded by CPT2.
- CoA + Alpha-linolenyl carnitine ⇌ L-Carnitine + Alpha-Linolenoyl-CoA in the mitochondria. Carnitine transferase, encoded by CPT2.
- CoA + Stearidonyl carnitine ⇌ L-Carnitine + Stearidonyl coenzyme A in the mitochondria. Carnitine transferase, encoded by CPT2.
- CoA + Tetracosapentaenoyl carnitine ⇌ L-Carnitine + Tetracosapentaenoyl coenzyme A, n-3 in the mitochondria. Carnitine transferase, encoded by CPT2.
- CoA + Tetracosapentaenoyl carnitine ⇌ L-Carnitine + Tetracosapentaenoyl coenzyme A, n-6 in the mitochondria. Carnitine transferase, encoded by CPT2.
- CoA + Timnodonyl carnitine ⇌ L-Carnitine + Timnodonyl coenzyme A in the mitochondria. Carnitine transferase, encoded by CPT2.
- L-Carnitine + H+ + Malonyl CoA ⇌ Malonyl-Carnitin + CoA in the mitochondria. Palmitoyl Coenzyme A:L-Carnitine O-Palmitoyltransferase, encoded by CPT1A and CPT2.
- 9 CoA + 4 FAD + 9 H2O + 9 NAD+ + Timnodonyl coenzyme A → 10 Acetyl-CoA + 4 FADH2 + 9 H+ + 9 NADH in the mitochondria. Enoyl Coenzyme A Hydratase, encoded by ACAA1 or HSD17B10 or ACADVL or HADHA or ACADL or ACADM or ECHS1 or HADHB or HADH or ACAA2 or ACAD9.
- CoA + FAD + H2O + NAD+ + Stearidonyl coenzyme A → 4,7,10,13-Hexadecatetraenoyl Coenzyme A + Acetyl-CoA + FADH2 + H+ + NADH in the mitochondria. Fatty Acid Beta Oxidation (C18:4->C16:4), Mitochondrial, encoded by ACADVL and HADHA and HADHB.
- 4,7,10,13-Hexadecatetraenoyl Coenzyme A + FAD → FADH2 + 2,4,7,10,13-Hexadecapentaenoyl Coenzyme A in the mitochondria. Fatty Acid Beta Oxidation (C16:4->C16:5), Mitochondrial, encoded by ACADVL.
- H+ + 2,4,7,10,13-Hexadecapentaenoyl Coenzyme A + NADPH → 3,7,10,13-Hexadecatetraenoyl Coenzyme A + NADP+ in the mitochondria. Fatty Acid Beta Oxidation (C16:5->C16:4), Mitochondrial, encoded by DECR1.
- 3,7,10,13-Hexadecatetraenoyl Coenzyme A → 2,7,10,13-Hexadecatetraenoyl Coenzyme A in the mitochondria. Isomerization (C16:4), Mitochondrial, encoded by ECI1.
- 2,7,10,13-Hexadecatetraenoyl Coenzyme A + CoA + H2O + NAD+ → 5,8,11-Tetradecatrienoyl Coenzyme A + Acetyl-CoA + H+ + NADH in the mitochondria. Fatty Acid Beta Oxidation (C16:4->C14:3), Mitochondrial, encoded by HADHA and HADHB.
- 5,8,11-Tetradecatrienoyl Coenzyme A + CoA + FAD + H2O + NAD+ → 3,6,9-Dodecatrienoyl Coenzyme A + Acetyl-CoA + FADH2 + H+ + NADH in the mitochondria. Fatty Acid Beta Oxidation (C14:3->C12:3), Mitochondrial, encoded by ACADVL and HADHA and HADHB.
- 3,6,9-Dodecatrienoyl Coenzyme A → 2,6,9-Dodecatrienoyl Coenzyme A in the mitochondria. Isomerization (C12:3), Mitochondrial, encoded by ECI1.
- 2,6,9-Dodecatrienoyl Coenzyme A + CoA + H2O + NAD+ → Acetyl-CoA + 4,7-Decadienoyl Coenzyme A + H+ + NADH in the mitochondria. Fatty Acid Beta Oxidation (C12:3->C10:2), Mitochondrial, encoded by ECHS1 and HADH and ACAA2.
- 4,7-Decadienoyl Coenzyme A + FAD → 2,4,7-Decatrienoyl Coenzyme A + FADH2 in the mitochondria. Fatty Acid Beta Oxidation (C10:2->C10:3), Mitochondrial, encoded by ACADM.
- 2,4,7-Decatrienoyl Coenzyme A + H+ + NADPH → 3,7-Decadienoyl Coenzyme A + NADP+ in the mitochondria. Fatty Acid Beta Oxidation (C10:3->C10:2), Mitochondrial, encoded by DECR1.
- 3,7-Decadienoyl Coenzyme A → 2,7-Decadienoyl Coenzyme A in the mitochondria. Isomerization (C10:2), Mitochondrial, encoded by ECI1.
- 2,7-Decadienoyl Coenzyme A + CoA + H2O + NAD+ → Acetyl-CoA + H+ + NADH + 5-Octenoyl Coenzyme A in the mitochondria. Fatty Acid Beta Oxidation (C10:2->C8:1), Mitochondrial, encoded by ECHS1 and HADH and ACAA2.
- CoA + FAD + H2O + NAD+ + 5-Octenoyl Coenzyme A → Acetyl-CoA + FADH2 + H+ + 3-Hexenoyl Coenzyme A + NADH in the mitochondria. Fatty Acid Beta Oxidation (C8:1->C6:1), Mitochondrial, encoded by ACADM and ECHS1 and HADH and ACAA2.
- 3-Hexenoyl Coenzyme A → Trans-Hex-2-enoyl-CoA in the mitochondria. Isomerization (C6:1), Mitochondrial, encoded by ECI1.
- 8 CoA + 4 FAD + 8 H2O + 8 NAD+ + Stearidonyl coenzyme A → 9 Acetyl-CoA + 4 FADH2 + 8 H+ + 8 NADH in the mitochondria. Enoyl Coenzyme A Hydratase, encoded by ACAA1 or HSD17B10 or ACADVL or HADHA or ACADL or ACADM or ECHS1 or HADHB or HADH or ACAA2 or ACAD9.
- CoA + FAD + H2O + Alpha-Linolenoyl-CoA + NAD+ → Acetyl-CoA + FADH2 + H+ + 7,10,13-Hexadecatrienoyl Coenzyme A + NADH in the mitochondria. Fatty Acid Beta Oxidation (C18:3->C16:3), Mitochondrial, encoded by ACADVL and HADHA and HADHB.
- H2O + 7,10,13-Hexadecatrienoyl Coenzyme A → CoA + H+ + (Z,Z,Z)-7,10,13-Hexadecatrienoic Acid in the mitochondria. Hydrolysis of 7, 10, 13-Hexadecatrienoylcoa to 7, 10, 13-Hexadecatrienoic Acid, encoded by ACOT2 or ACOT7 or ACOT8 or ACOT13.
- CoA + FAD + H2O + 7,10,13-Hexadecatrienoyl Coenzyme A + NAD+ → 5,8,11-Tetradecatrienoyl Coenzyme A + Acetyl-CoA + FADH2 + H+ + NADH in the mitochondria. Fatty Acid Beta Oxidation (C16:3->C14:3), Mitochondrial, encoded by ACADVL and HADHA and HADHB.
- 8 CoA + 5 FAD + 8 H2O + Alpha-Linolenoyl-CoA + 8 NAD+ → 9 Acetyl-CoA + 5 FADH2 + 8 H+ + 8 NADH in the mitochondria. Enoyl Coenzyme A Hydratase, encoded by ACAA1 or HSD17B10 or ACADVL or HADHA or ACADL or ACADM or ECHS1 or HADHB or HADH or ACAA2 or ACAD9.
- 5 CoA + 2 FAD + 5 H2O + Alpha-Linolenoyl-CoA + 5 NAD+ → 5 Acetyl-CoA + 2 FADH2 + 5 H+ + 5 NADH + Octanoyl-CoA (n-C8:0CoA) in the mitochondria. Beta oxidation of fatty acid, encoded by ACADM or ACADS.
- 5 CoA + 3 FAD + 5 H2O + Linoelaidyl coenzyme A + 5 NAD+ → 5 Acetyl-CoA + 3 FADH2 + 5 H+ + 5 NADH + Octanoyl-CoA (n-C8:0CoA) in the mitochondria. Beta oxidation of fatty acid, encoded by ACADM or ACADS.
- CoA + FAD + H2O + Linoelaidyl coenzyme A + NAD+ → Acetyl-CoA + FADH2 + H+ + NADH + Trans7,10-Hexadecadienoyl Coenzyme A in the mitochondria. Fatty Acid Beta Oxidation Trans (C18:2->C16:2), Mitochondrial, encoded by ACADVL and HADHA and HADHB.
- CoA + FAD + H2O + NAD+ + Trans7,10-Hexadecadienoyl Coenzyme A → Acetyl-CoA + FADH2 + H+ + NADH + Trans5,8Tetradecadienoyl Coenzyme A in the mitochondria. Fatty Acid Beta Oxidation Trans (C16:2->C14:2), Mitochondrial, encoded by ACADVL and HADHA and HADHB.
- CoA + FAD + H2O + NAD+ + Trans5,8Tetradecadienoyl Coenzyme A → Acetyl-CoA + FADH2 + H+ + NADH + Trans3,6Dodecadienoyl Coenzyme A in the mitochondria. Fatty Acid Beta Oxidation Trans (C14:2->C12:2), Mitochondrial, encoded by ACADVL and HADHA and HADHB.
- Trans3,6Dodecadienoyl Coenzyme A → Trans2,6Dodecadienoyl Coenzyme A in the mitochondria. Isomerization Trans (C12:2), Mitochondrial, encoded by ECI1.
- CoA + H2O + NAD+ + Trans2,6Dodecadienoyl Coenzyme A → Acetyl-CoA + H+ + NADH + Trans4Decenoyl Coenzyme A in the mitochondria. Fatty Acid Beta Oxidation Trans (C12:2->C10:1), Mitochondrial, encoded by ECHS1 and HADH and ACAA2.
- FAD + Trans4Decenoyl Coenzyme A → Cis2Trans4Decadienoyl Coenzyme A + FADH2 in the mitochondria. Fatty Acid Beta Oxidation Trans (C10:1->C10:2), Mitochondrial, encoded by ACADM.
- Cis2Trans4Decadienoyl Coenzyme A + H+ + NADPH → 3-Decenoyl Coenzyme A + NADP+ in the mitochondria. Fatty Acid Beta Oxidation Trans (C10:2->C10:1), Mitochondrial, encoded by DECR1.
- FAD + H2O + Trans5,8Tetradecadienoyl Coenzyme A → 3-Hydroxy Trans5,8Tetradecadienoyl Coenzyme A + FADH2 in the mitochondria. Fatty Acid Beta Oxidation (C14:2->C14:2Oh), Mitochondrial, encoded by ACADVL and HADHA.
- 3-Hydroxy Trans5,8Tetradecadienoyl Coenzyme A [mitochondria] ⇌ 3-Hydroxy Trans5,8Tetradecadienoyl Coenzyme A [cytosol]. Transport of 3-Hydroxytetradeca Dienoyl Coenzyme A from Mitochondria into Cytosol, encoded by DBI.
- 3-Hydroxy Trans5,8Tetradecadienoyl Coenzyme A + L-Carnitine ⇌ 3-Hydroxy Trans5,8Tetradecadienoyl Carnitine + CoA in the cytosol. Production of 3-Hydroxytetradeca Dienoyl Carnitine, encoded by CPT1A or CPT1B or CPT1C.
- 3-Hydroxy Trans5,8Tetradecadienoyl Carnitine [cytosol] → 3-Hydroxy Trans5,8Tetradecadienoyl Carnitine [extracellular space]. Excretion of 3-Hydroxy Trans5,8Tetradecadienoyl Carnitine, no gene assigned.
- FAD + H2O + Trans7,10-Hexadecadienoyl Coenzyme A → 3-Hydroxy Trans7,10-Hexadecadienoyl Coenzyme A + FADH2 in the mitochondria. Fatty Acid Beta Oxidation (C16:2->C16:2Oh), Mitochondrial, encoded by ACADVL and HADHA.
- 3-Hydroxy Trans7,10-Hexadecadienoyl Coenzyme A [mitochondria] ⇌ 3-Hydroxy Trans7,10-Hexadecadienoyl Coenzyme A [cytosol]. Transport of 3-Hydroxy Trans7, 10-Hexadecadienoylcoa from Mitochondria into Cytosol, encoded by DBI.
- 3-Hydroxy Trans7,10-Hexadecadienoyl Coenzyme A + L-Carnitine ⇌ 3-Hydroxy Trans7,10-Hexadecadienoyl Carnitine + CoA in the cytosol. Production of 3-Hydroxy Hexadecadienoyl Carnitine, encoded by CPT1A or CPT1B or CPT1C.
- 3-Hydroxy Trans7,10-Hexadecadienoyl Carnitine [cytosol] → 3-Hydroxy Trans7,10-Hexadecadienoyl Carnitine [extracellular space]. Excretion of 3-Hydroxy Trans7,10-Hexadecadienoyl Carnitine, no gene assigned.

Subsystem: Fatty acid oxidation